A KEGG ortholog group

Functional classification
- KEGG Orthology (KO) > Brite Hierarchies > Protein families: genetic information processing > Transcription factors
- Transcription factors > Prokaryotic type > Helix-turn-helix > GntR family

This ortholog is GntR family transcriptional regulator, gluconate operon transcriptional repressor.
KEGG ortholog K11476
Symbol: gntR

Genes in model organisms
- Bacillus subtilis subsp. subtilis 168: gntR

Cross-references
- COG: COG1802

References
- Yoshida K et al. Cloning and sequencing of a 36-kb region of the Bacillus subtilis genome between the gnt and iol operons. DNA Res 2:61-9 (1995) PMID:7584049
